PPP6C (protein phosphatase 6, catalytic subunit)
Signalling relations curated in SPIKE. Organism: Homo sapiens.

Interacts with: MAP3K7 [PMID 17079228]; PPP4C (Y2H) [PMID 17145710]; NFKBIE (Y2H) [PMID 14743216, 17145710]